A drug

Properties:
- Formula: C257H383N65O77S6
- Exact mass: 5803.6377
- Mol weight: 5807.58
- Type: Peptide
- Sequence: (A chain) Gly Ile Val Glu Gln Cys Cys Thr Ser Ile Cys Ser Leu Tyr Gln Leu Glu Asn Tyr Cys Asn (B chain) Phe Val Asn Gln His Leu Cys Gly Ser His Leu Val Glu Ala Leu Tyr Leu Val Cys Gly Glu Arg Gly Phe Phe Tyr Thr Lys Pro Thr (Disulfide bridge: A6-A11, A7-B7, A20-B19)

Efficacy:
- Antidiabetic, Insulin receptor agonist

Diseases:
- Diabetes mellitus

Targets:
- INSR (CD220)

Pathways of the targets:
- Insulin signaling pathway (hsa04910)
- Type II diabetes mellitus (hsa04930)

Interactions:
- CYP induction: CYP1A2

Class:
- Antidiabetic agent
- DG01636  Insulin preparation
- DG01796  Insulin analog, fast-acting
- Metabolizing enzyme inducer
- DG01637  CYP1A2 inducer

The drug described above: Insulin lispro (USP/INN)
KEGG drug D04477
Also called: Insulin lispro (genetical recombination) (JAN); Insulin lispro (genetical recombination) [Insulin lispro Biosimilar 1] (JAN); Insulin lispro-aabc; Humalog (TN); Lyumjev (TN)

Products:
- ADMELOG (REMEDYREPACK) ,

Classification:
- Anatomical Therapeutic Chemical (ATC) classification > A ALIMENTARY TRACT AND METABOLISM > A10 DRUGS USED IN DIABETES > A10A INSULINS AND ANALOGUES > A10AB Insulins and analogues for injection, fast-acting > A10AB04 Insulin lispro
- Anatomical Therapeutic Chemical (ATC) classification > A ALIMENTARY TRACT AND METABOLISM > A10 DRUGS USED IN DIABETES > A10A INSULINS AND ANALOGUES > A10AC Insulins and analogues for injection, intermediate-acting > A10AC04 Insulin lispro
- Anatomical Therapeutic Chemical (ATC) classification > A ALIMENTARY TRACT AND METABOLISM > A10 DRUGS USED IN DIABETES > A10A INSULINS AND ANALOGUES > A10AD Insulins and analogues for injection, intermediate- or long-acting combined with fast-acting > A10AD04 Insulin lispro
- USP drug classification > Blood Glucose Regulators > Insulins > Insulin, Rapid-acting > Insulin Lispro
- Therapeutic category of drugs in Japan > 2  Agents affecting individual organs > 24  Hormones > 249  Miscellaneous > 2492  Pancreatic hormones
- Drug groups > Antidiabetic agent > DG01636  Insulin preparation > DG01796  Insulin analog, fast-acting
- Drug groups > Metabolizing enzyme inducer > DG01637  CYP1A2 inducer
- Target-based classification of drugs > Protein kinases > Receptor tyrosine kinases (RTK) > INSR family > INSR (CD220)
- New drug approvals in Europe [br08329.html] > European public assessment reports (EPAR) authorised medicine
- New drug approvals in Japan [br08318.html] > Drugs with new active ingredients
- Drug metabolizing enzymes and transporters [br08309.html] > Drug metabolizing enzymes

Comment:
- Insulin analog
- Therapeutic category: 2492
- ATC code: A10AB04 A10AC04 A10AD04
- Product: D04477<JP/US>

Cross-references:
- CAS: 133107-64-9
- PubChem: 17398123
